Left side:
- (11R)-hydroperoxy-(9Z,12Z,15Z)-octadecatrienoate [(9Z,11R,12Z,15Z)-11-hydroperoxyoctadecatrienoate]: CHEBI:133989; formula C18H29O4, charge -1; SMILES CC/C=C\C/C=C\[C@@H](/C=C\CCCCCCCC(=O)[O-])OO
Right side:
- (9S)-hydroperoxy-(10E,12Z,15Z)-octadecatrienoate [(9S,10E,12Z,15Z)-9-hydroperoxyoctadeca-10,12,15-trienoate]: CHEBI:60962; formula C18H29O4, charge -1; SMILES CC/C=C\C/C=C\C=C\[C@H](CCCCCCCC(=O)[O-])OO
Reaction SMILES (left to right): CC/C=C\C/C=C\[C@@H](/C=C\CCCCCCCC(=O)[O-])OO>>CC/C=C\C/C=C\C=C\[C@H](CCCCCCCC(=O)[O-])OO
Status: approved, chemically balanced.

Literature: PMID:23233731

These participants make up RHEA:51284: (11R)-hydroperoxy-(9Z,12Z,15Z)-octadecatrienoate = (9S)-hydroperoxy-(10E,12Z,15Z)-octadecatrienoate
